Organism: Xenopus tropicalis (Western clawed frog) (Silurana tropicalis)

Sub-pathway: (S)-ureidoglycolate from allantoate (aminidohydrolase route)
Step 1 of 1: Allantoicase, gene allc, UniProt Q640T1, EC 3.5.3.4
  allantoate + H2O = (S)-ureidoglycolate + urea [RHEA:11016]

Pathway: (S)-allantoin degradation (nitrogen metabolism) in Xenopus tropicalis (Western clawed frog) (Silurana tropicalis).
